# T-box(Phe) regulon

Organism: Geobacillus kaustophilus HTA426
Source: RegPrecise 3
Regulator type: RNA regulatory element
Size: 2 genes in 1 operons
Method: comparative genomics reconstruction; positions are relative to the first gene's start codon

Regulated operons:
Operon pheS-pheT
  Element: GACAACAACGATGAC... at -336 (score 107.9)
  pheS (GK2707): Phenylalanyl-tRNA synthetase alpha chain (EC 6.1.1.20)
  pheT (GK2706): Phenylalanyl-tRNA synthetase beta chain (EC 6.1.1.20)

Biological process: Amino acid metabolism
Effector: Phe-tRNA
Regulator family: RF00230
Regulog: T-box(Phe) - Bacillales
